A compound

[Properties]
* Formula: C23H26O3
* Exact mass: 350.1882
* Mol weight: 350.45

[Classification]
* Pesticides > Pesticides > Insecticides > Pyrethroid insecticides

The compound described above: Phenothrin
KEGG compound C14387
Also called: Sumithrin

[Comment]
* Same as: D08357

[Cross-references]
* CAS: 26002-80-2
* PubChem: 17395387
* ChEBI: 34916
* J-GLOBAL: J10.128A
